Pathway: L-lysine biosynthesis via DAP pathway
Organism: Synechococcus sp. (strain ATCC 27144 / PCC 6301 / SAUG 1402/1) (Anacystis nidulans)

Class: Amino-acid biosynthesis

Sub-pathway: (S)-tetrahydrodipicolinate from L-aspartate
Step 3 of 4: 4-hydroxy-tetrahydrodipicolinate synthase, gene dapA (syc2247_d), UniProt Q5MZT3, EC 4.3.3.7
  L-aspartate 4-semialdehyde + pyruvate = (2S,4S)-4-hydroxy-2,3,4,5-tetrahydrodipicolinate + H2O + H(+) [RHEA:34171]
  Location: Cytoplasm
  Evidence for the pathway: by sequence model
Step 4 of 4: 4-hydroxy-tetrahydrodipicolinate reductase, gene dapB (syc1956_d), UniProt Q5N0M4, EC 1.17.1.8
  (S)-2,3,4,5-tetrahydrodipicolinate + NAD(+) + H2O = (2S,4S)-4-hydroxy-2,3,4,5-tetrahydrodipicolinate + NADH + H(+) [RHEA:35323]
  (S)-2,3,4,5-tetrahydrodipicolinate + NADP(+) + H2O = (2S,4S)-4-hydroxy-2,3,4,5-tetrahydrodipicolinate + NADPH + H(+) [RHEA:35331]
  Location: Cytoplasm
  Evidence for the pathway: by sequence model

Sub-pathway: LL-2,6-diaminopimelate from (S)-tetrahydrodipicolinate (aminotransferase route)
Step 1 of 1: LL-diaminopimelate aminotransferase, gene dapL (syc0687_c), UniProt Q5N492, EC 2.6.1.83
  (2S,6S)-2,6-diaminopimelate + 2-oxoglutarate = (S)-2,3,4,5-tetrahydrodipicolinate + L-glutamate + H2O + H(+) [RHEA:23988]
  Cofactors: pyridoxal 5'-phosphate
  Evidence for the pathway: by sequence model

Sub-pathway: DL-2,6-diaminopimelate from LL-2,6-diaminopimelate
Step 1 of 1: Diaminopimelate epimerase, gene dapF (syc2167_c), UniProt Q5N013, EC 5.1.1.7
  (2S,6S)-2,6-diaminopimelate = meso-2,6-diaminopimelate [RHEA:15393]
  Location: Cytoplasm
  Evidence for the pathway: by sequence model
